PHOSPHO-HYDH (cpd29507) in ModelSEED biochemistry

Formed in:
- ATP + HYDH-MONOMER <=> ADP + PHOSPHO-HYDH (rxn27935)
Consumed in:
- HYDG-MONOMER + PHOSPHO-HYDH <=> HYDH-MONOMER + PHOSPHO-HYDG (rxn27934)